LGMN: innate immunity interactions
Curated in InnateDB. Organism: Homo sapiens.

ISG15 interacts with LGMN (physical association). affinity chromatography technology, PMID 16009940; unspecified method, epithelial cell, cervical cancer cell line, PMID 16009940